shmt1 (ZFIN:ZDB-GENE-040426-1558)
GO-CAM causal activity model. Organism: Danio rerio.

Annotated activities:
- shmt1 has glycine hydroxymethyltransferase activity [sequence similarity: PMID 16242955]
Other statements:
- shmt1 (located in cytoplasm) [sequence similarity: PMID 16242955]
- shmt1 (located in cytosol) [direct assay: PMID 17664250]
- shmt1 (located in nucleus) [direct assay: PMID 17664250]